Possible Homo sapiens genes, matched automatically to the figure's text: DDX21, XBP1, BAD, IRF3, CCV, BAX, GPX4

Caption: Modulation of cell death pathways by Coxiella burnetii. Several T4BSS effector proteins of C. burnetii are known to influence host cell survival pathways on many different levels. These include the inhibition of the intrinsic apoptosis pathway (CaeB) and the downregulation of pro-apoptotic genes (AnkG and CaeA). Other cell death-related pathways modulated by Coxiella effector proteins include the reduction of oxidative stress (MceF) and the reduction of ER stress (CaeB). Interestingly, ER stress is not only inhibited by C. burnetii but is also induced by ElpA. This highlights the double-edged relationship of C. burnetii with the manipulation of host cell apoptosis. In addition, the C. burnetii infection results in modulation of transcription of anti-apoptotic genes, modulation of PKA/Akt, Erk1/2, and STING pathways, which results in either inhibition or activation of host cell death
Paper: Obligate intracellular bacteria and host cell death pathways—the matter of life and death. Manuela Szperlinski, et al. Cell Tissue Res. 2025 Nov 8;402(3). PMC12727909, F8
Pathway figure: Cell death pathways by Coxiella burnetii
